Delay, Ovarian maturation leads to Increase, sex ratio (F/M)
Key event relationship 2740, AOP-Wiki
Upstream event: Delay, Ovarian maturation
Downstream event: Increase, sex ratio (F/M)

Part of:
- Alcohol dehydrogenase leading to reproductive dysfunction (AOP 465)